Organism: Mus musculus
Source: TRRUST v2
Content: regulatory links found by sentence-based text mining and checked by hand

Activated targets (3):
- Esrra (estrogen related receptor, alpha): PMID 17141629
- Foxa2 (forkhead box A2): PMID 16459311
- Mfn2 (mitofusin 2): PMID 18974884

Transcription factor: Ppargc1b (peroxisome proliferative activated receptor, gamma, coactivator 1 beta)
